peptidyl-prolyl cis-trans isomerase A Rotamase A, PPIase A; Cyclophilin A (ppiA, PA3227); also called cypH

Organism: Pseudomonas aeruginosa PAO1
Location: Periplasmic
General function: protein folding, cellular protein metabolic process, protein peptidyl-prolyl isomerization
Specific function: peptidyl-prolyl cis-trans isomerase activity

Gene Ontology
Function: peptidyl-prolyl cis-trans isomerase activity
Process: protein folding; cellular protein metabolic process; protein peptidyl-prolyl isomerization